1-Methylparabanic acid
KEGG compound C11116
Also called: Imidazolidinetrione, methyl-

Properties:
  Formula: C4H4N2O3
  Exact mass: 128.0222
  Mol weight: 128.0862

Cross-references:
  CAS: 3659-97-0
  PubChem: 13298
  ChEBI: 6886
  NIKKAJI: J284.219J
